Pathway: L-tryptophan degradation via kynurenine pathway
Organism: Rhodococcus jostii (strain RHA1)

Class: Amino-acid degradation

Sub-pathway: L-kynurenine from L-tryptophan
Step 1 of 2: Tryptophan 2,3-dioxygenase, gene kynA (RHA1_ro01801), UniProt Q0SFS2, EC 1.13.11.11
  L-tryptophan + O2 = N-formyl-L-kynurenine [RHEA:24536]
  Cofactors: heme
  Function: Heme-dependent dioxygenase that catalyzes the oxidative cleavage of the L-tryptophan (L-Trp) pyrrole ring and converts L-tryptophan to N-formyl-L-kynurenine. Catalyzes the oxidative cleavage of the indole moiety.
  Evidence for the pathway: by sequence model
